A KEGG ortholog group

Functional classification:
  KEGG Orthology (KO) > Brite Hierarchies > Protein families: signaling and cellular processes > Domain-containing proteins not elsewhere classified
  Domain-containing proteins not elsewhere classified > Zinc finger domain-containing proteins > MYND-type zinc finger domain-containing proteins

The ortholog described above: SET and MYND domain-containing protein 4
KEGG ortholog K24634
Symbol: SMYD4, ZMYND21
EC: 2.1.1.-

Genes in model organisms:
  Homo sapiens (human): SMYD4
  Mus musculus (house mouse): Smyd4
  Drosophila melanogaster (fruit fly): Smyd4-3, Smyd4-4
  Arabidopsis thaliana (thale cress): TPR9
  Rattus norvegicus (rat): Smyd4
  Danio rerio (zebrafish): smyd4
  Oryza sativa japonica (Japanese rice): 4349066

References:
  Hu L et al. Identification of Smyd4 as a potential tumor suppressor gene involved in breast cancer development. Cancer Res 69:4067-72 (2009) doi:10.1158/0008-5472.CAN-08-4097
